Gentamicin A2 (cpd17803) in ModelSEED biochemistry

formula C17H35N3O11, charge 2; SMILES N[C@H]1[C@@H](O[C@H]2[C@H](O)[C@@H](O[C@H]3OC[C@@H](O)[C@H](O)[C@H]3O)[C@H]([NH3+])C[C@@H]2[NH3+])O[C@H](CO)[C@@H](O)[C@@H]1O; InChIKey BIVUTZYWJNTGDG-GTMVCPGISA-P

Synonyms: gentamycin A2

KEGG C17701; MetaCyc CPD-14207

Formed in:
- H2O [inside] + ATP [inside] + Gentamicin A2 [inside] => ADP [inside] + Phosphate [inside] + H+ [inside] + Gentamicin A2 [outside] (rxn18823, EC 3.6.3.44)
- UDP-xylose + Paromamine <=> UDP + H+ + Gentamicin A2 (rxn23486, EC 2.4.2.-)
Consumed in:
- O2 + S-Adenosyl-L-methionine + L-Glutamate + Gentamicin A2 => S-Adenosyl-homocysteine + 2-Oxoglutarate + H2O2 + H+ + Gentamicin A (rxn23487)